Organism: Homo sapiens
Source: UniProt tissue, tissue

Members (2):
PGLYRP3, PGLYRP4

Category: Mature epithelial cells of the tongue